Reactions and enzymes of one metabolic pathway
- camphor 5-monooxygenase (EC 1.14.15.1): (+)-camphor + reduced putidaredoxin + O2 = (+)-exo-5-hydroxycamphor + oxidized putidaredoxin + H2O
   note: Oxidized putidaredoxin is re-reduced by NADH. (ec. 1.18.1.5); natural substrates, generic
   ids: KEGG R03818; MetaCyc R541-RXN; BRENDA BR33651
- 2,5-diketocamphane 1,2-monooxygenase (EC 1.14.14.108); 3,6-diketocamphane 1,2-monooxygenase (EC 1.14.14.155): (+)-bornane-2,5-dione + FMNH2 + O2 = (+)-5-oxo-1,2-campholide + FMN + H2O
   note: natural substrates
   ids: KEGG R04102; MetaCyc R543-RXN,RXN-13043; BRENDA BR40408,BR52467,BS363697
- 5-exo-hydroxycamphor dehydrogenase (EC 1.1.1.327): 5-exo-hydroxycamphor + NAD+ = bornane-2,5-dione + NADH + H+
   note: natural substrates
   ids: MetaCyc R542-RXN; BRENDA BR50091
- no enzyme assigned: Delta2,5-3,4,4-trimethylpimeloyl-CoA + coenzyme A + H2O + H+ + oxidized electron carrier = isobutanoyl-CoA + acetyl-CoA + reduced two electron carrier
   note: natural substrates, generic
   ids: MetaCyc RXN-13045
-  (EC SPONTANEOUS); spontaneous reaction (EC 0.0.0.0): (+)-5-oxo-1,2-campholide = [(1R)-2,2,3-trimethyl-5-oxocyclopent-3-enyl]acetate + H+
   note: natural substrates
   ids: MetaCyc R544-RXN,RXN-13044; BRENDA BR53095
- (2,2,3-trimethyl-5-oxocyclopent-3-enyl)acetyl-CoA synthase (EC 6.2.1.38): [(1R)-2,2,3-trimethyl-5-oxocyclopent-3-enyl]acetate + ATP + CoA = AMP + diphosphate + [(1R)-2,2,3-trimethyl-5-oxocyclopent-3-enyl]acetyl-CoA
   note: natural substrates
   ids: MetaCyc R545-RXN; BRENDA BR50130
- (2,2,3-trimethyl-5-oxocyclopent-3-enyl)acetyl-CoA 1,5-monooxygenase (EC 1.14.13.160): [(1R)-2,2,3-trimethyl-5-oxocyclopent-3-enyl]acetyl-CoA + O2 + NADPH + H+ = [(2R)-3,3,4-trimethyl-6-oxo-3,6-dihydro-1H-pyran-2-yl]acetyl-CoA + NADP+ + H2O
   note: natural substrates
   ids: MetaCyc R546-RXN; BRENDA BR50108
- no enzyme assigned; spontaneous reaction (EC 0.0.0.0): [(2R)-3,3,4-trimethyl-6-oxo-3,6-dihydro-1H-pyran-2-yl]acetyl-CoA = DELTA2,5-3,4,4-trimethylpimeloyl-CoA + H+
   note: natural substrates
   ids: MetaCyc R547-RXN; BRENDA BR53096
Gene names in square brackets are Swiss-Prot proteins with that EC number.

Pathway: (R)-camphor degradation (MetaCyc pathway; reactions matched in BKMS-react)